Reaction: (13S)-hydroperoxy-(9Z,11E,15Z)-octadecatrienoate = (9Z,13S,15Z)-12,13-epoxyoctadeca-9,11,15-trienoate + H2O
Mass and charge balanced.
Compounds:
- (13S)-hydroperoxy-(9Z,11E,15Z)-octadecatrienoate (MNXM732341; chebi:58757), C18H29O4, charge -1, SMILES CC/C=C\C[C@@H](/C=C/C=C\CCCCCCCC(=O)[O-])OO
- (9Z,13S,15Z)-12,13-epoxyoctadeca-9,11,15-trienoate (MNXM739661; chebi:36438), C18H27O3, charge -1, SMILES CC/C=C\C[C@@H]1OC1=C/C=C\CCCCCCCC(=O)[O-]
- H2O (WATER; mnx:WATER), H2O, charge 0, SMILES [H]O[H]

The same reaction in each source database:
- Rhea: (13S)-hydroperoxy-(9Z,11E,15Z)-octadecatrienoate = (9Z,13S,15Z)-12,13-epoxyoctadeca-9,11,15-trienoate + H2O

Names: hydroperoxide dehydratase
EC numbers: 4.2.1.92 (hydroperoxide dehydratase)
Source identifiers: Rhea 25074
MetaNetX MNXR166393
